# Leu_leader regulon

Organism: Shewanella baltica OS155
Source: RegPrecise 3
Regulator type: RNA regulatory element
Size: 4 genes in 1 operons
Method: comparative genomics reconstruction; positions are relative to the first gene's start codon

Regulated operons:
Operon leuA-leuB-leuC-leuD
  Element: AATAGGCAAAGCATT... at -105 (score 21.8)
  leuA (Sbal_0386): 2-isopropylmalate synthase (EC 2.3.3.13)
  leuB (Sbal_0387): 3-isopropylmalate dehydrogenase (EC 1.1.1.85)
  leuC (Sbal_0388): 3-isopropylmalate dehydratase large subunit (EC 4.2.1.33)
  leuD (Sbal_0389): 3-isopropylmalate dehydratase small subunit (EC 4.2.1.33)

Biological process: Branched-chain amino acid biosynthesis
Regulator family: RF00512
Regulog: Leu_leader - Shewanellaceae
